Protein: PIP5K1C (phosphatidylinositol-4-phosphate 5-kinase type 1 gamma)
Organism: Homo sapiens
Source: PhosphoSitePlus regulatory sites
Protein type: Carbohydrate Metabolism - inositol phosphate; EC 2.7.1.68; Kinase, lipid; Motility/polarity/chemotaxis
UniProt: O60331

Modified sites with a known effect (10):
- K97 ubiquitylation: TVGHLSSkPERDVLM | function: protein degradation; molecular association, regulation | process: carcinogenesis, induced; cell motility, induced; cell adhesion, induced; cytoskeletal reorganization | protein binding: talin 1 (disrupted) | note: invasion and metastasis | PMID 23572508
- K255 ubiquitylation: MHLKFDLkGSTYKRR | domain PIP5K | function: protein degradation; ubiquitination | PMID 28581524
- S448 phosphorylation: NTVFRKNsSLKSSPS | function: molecular association, regulation; enzymatic activity, inhibited | process: carcinogenesis, altered; cell motility, altered; cell adhesion, induced | protein binding: talin 1 (disrupted) | note: Phosphorylation of PIP5K1C serve as an indicator of aggressiveness of breast tumors | PMID 27775029; 30555634
- S453 phosphorylation: KNSSLKSsPSKKGRG | function: enzymatic activity, inhibited | note: induces cell invasion, decreases fibronectin secretion | PMID 30040488
- T553 phosphorylation: QPRYRRRtQSSGQDG | function: protein degradation; intracellular localization | process: cell motility, induced; cell adhesion, induced | note: localizing to focal adhesions, indispensable for breast cancer cell invasion | PMID 27780861
- S555 phosphorylation: RYRRRTQsSGQDGRP | function: protein degradation; molecular association, regulation; intracellular localization | process: cell motility, induced; cell adhesion, induced; cytoskeletal reorganization | protein binding: talin 1 (disrupted) | note: localizing to focal adhesions, indispensable for breast cancer cell invasion; downregulates formations of stress fibers, promotes FA turnover rates | PMID 26149501; 27780861
- K591 sumoylation: SVEIVVPkEEDAGVE | process: cell motility, induced; cell growth, induced | note: SUMOylation is essential for PIPSK1C-mediated PIP2 generation. | PMID 31276292
- Y639 phosphorylation: DAPATDIyFPTDERS | process: carcinogenesis, induced; cell motility, induced; cell growth, induced | note: Establishment of tumor favorable microenvironment | PMID 25486426
- Y649 phosphorylation: TDERSWVySPLHYSA | function: molecular association, regulation; phosphorylation | protein binding: talin 1 (induced); AP-2 beta (induced) | note: stimulates PIP5KG polarization | PMID 15738269; 16616931; 20850356
- S650 phosphorylation: DERSWVYsPLHYSAQ | function: molecular association, regulation; intracellular localization; phosphorylation | process: cytoskeletal reorganization; cell adhesion, altered | protein binding: talin 1 (disrupted) | note: inhibits phosphorylation at PIP5KG at Y649 | PMID 15738269
